Compound: 2-Methyleneglutarate
KEGG compound C02930
Also called: alpha-Methylene glutarate; 2-Methylideneglutaric acid

[Properties]
* Formula: C6H8O4
* Exact mass: 144.0423
* Mol weight: 144.13

[Reactions]
* 2-Methyleneglutarate <=> Methylitaconate (R03908, EC 5.4.99.4)
* (S)-2-(Hydroxymethyl)glutarate <=> 2-Methyleneglutarate + H2O (R07986)

[Pathways]
* Nicotinate and nicotinamide metabolism (map00760)
* Microbial metabolism in diverse environments (map01120)

[Classification]
* Lipids > FA  Fatty acyls > FA01 Fatty Acids and Conjugates > FA0102 Branched fatty acids

[Cross-references]
* CAS: 3621-79-2
* PubChem: 5852
* ChEBI: 17207
* LIPIDMAPS: LMFA01020394
* NIKKAJI: J38.893I
